Curated chemical-gene interactions, Comparative Toxicogenomics Database
Organism: Canis lupus familiaris

Interactions in context:
- the compound binds to and results in decreased activity of ADRA1A protein (PMID 19371927)
- the compound inhibits the reaction [Phenylephrine binds to and results in increased activity of ADRA1A protein] (PMID 19371927)

Compound: silodosin (MeSH C095285)
